SynGO synapse annotation of Syngap1
GO-CAM causal activity model. Organism: Rattus norvegicus.
Rationale: Fig. 3 EM microscopy shows SynGAP postsynaptic localization. Literal "The great majority (>90%) of synaptic profiles labeled for SynGAP in the PSD complex in dissociated hippocampal cultures under basal conditions.". Experimental description: Experiment of neuronal colture staining are made in rat. Literal from M&M "Hippocampal cells from 21-day embryonic Sprague-Dawley rats were dissociated and grown on a glial cell layer as described previously by Lu et al. (1998) for 19-21 days."

Annotated activities:
1. activity of Syngap1 [cell-based assay, confocal microscopy, immunodetection assay: PMID 21736925]
   occurs in: postsynaptic density, intracellular component (part of glutamatergic synapse (part of hippocampal formation)) [PMID 21736925]

Gene products: Syngap1